Reaction: pyruvate (MNXM23) + 5-sulfosalicylic acid (MNXM92035) = (Z)-4-(2-hydroxy-5-sulfonatophenyl)-2-oxobut-3-enoate (MNXM6565) + 2 H2O (WATER)
Not balanced or not checked.
Compounds:
- pyruvate (MNXM23; chebi:15361), C3H3O3, charge -1, SMILES CC(=O)C(=O)[O-]
- 5-sulfosalicylic acid (MNXM92035; chebi:68555), C7H6O6S, charge 0, SMILES O=C(O)C1=C(O)C=CC(S(=O)(=O)O)=C1
- (Z)-4-(2-hydroxy-5-sulfonatophenyl)-2-oxobut-3-enoate (MNXM6565; chebi:18814), C10H6O7S, charge -2, SMILES O=C([O-])C(=O)/C=C\C1=CC(S(=O)(=O)[O-])=CC=C1O
- H2O (WATER; mnx:WATER), H2O, charge 0, SMILES [H]O[H]

The same reaction in each source database:
- KEGG: (Z)-4-(2-Hydroxy-5-sulfonatophenyl)-2-oxo-3-butenoate + 2 H2O <=> 5-Sulfosalicylate + Pyruvate
- ModelSEED: 2 H2O + (Z)-4-(2-Hydroxy-5-sulfonatophenyl)-2-oxo-3-butenoate = Pyruvate + 3 H+ + 5-Sulfosalicylate

Names: R07685

Source identifiers: KEGG R07685, ModelSEED rxn15698
MetaNetX MNXR150043
